Reaction: NADH + acetyl-CoA + C22:0 fatty acyl-coa + H2O2 = tetracosanoyl-CoA + CoA + O2 + NAD(+) + H2O
Not balanced or not checked.
Compounds:
- NADH (MNXM10; chebi:57945), C21H27N7O14P2, charge -2, SMILES NC(=O)C1=CN([C@@H]2O[C@H](COP(=O)([O-])OP(=O)([O-])OC[C@H]3O[C@@H](N4C=NC5=C4N=CN=C5N)[C@H](O)[C@@H]3O)[C@@H](O)[C@H]2O)C=CC1
- acetyl-CoA (MNXM1104266; chebi:57288), C23H34N7O17P3S, charge -4, SMILES CC(=O)SCCNC(=O)CCNC(=O)[C@H](O)C(C)(C)COP(=O)([O-])OP(=O)([O-])OC[C@H]1O[C@@H](N2C=NC3=C2N=CN=C3N)[C@H](O)[C@@H]1OP(=O)([O-])[O-]
- C22:0 fatty acyl-coa (MNXM164620; biggM:c220coa)
- H2O2 (MNXM732620; chebi:16240), H2O2, charge 0, SMILES [H]OO[H]
- tetracosanoyl-CoA (MNXM1104012; chebi:65052), C45H78N7O17P3S, charge -4, SMILES CCCCCCCCCCCCCCCCCCCCCCCC(=O)SCCNC(=O)CCNC(=O)[C@H](O)C(C)(C)COP(=O)([O-])OP(=O)([O-])OC[C@H]1O[C@@H](N2C=NC3=C2N=CN=C3N)[C@H](O)[C@@H]1OP(=O)([O-])[O-]
- CoA (MNXM727276; chebi:57287), C21H32N7O16P3S, charge -4, SMILES CC(C)(COP(=O)([O-])OP(=O)([O-])OC[C@H]1O[C@@H](N2C=NC3=C2N=CN=C3N)[C@H](O)[C@@H]1OP(=O)([O-])[O-])[C@@H](O)C(=O)NCCC(=O)NCCS
- O2 (MNXM735438; chebi:15379), O2, charge 0, SMILES O=O
- NAD(+) (MNXM8; chebi:57540), C21H26N7O14P2, charge -1, SMILES NC(=O)C1=CC=C[N+]([C@@H]2O[C@H](COP(=O)([O-])OP(=O)([O-])OC[C@H]3O[C@@H](N4C=NC5=C4N=CN=C5N)[C@H](O)[C@@H]3O)[C@@H](O)[C@H]2O)=C1
- H2O (WATER; mnx:WATER), H2O, charge 0, SMILES [H]O[H]

The same reaction in each source database:
- BiGG: Acetyl-CoA + Hydrogen peroxide + H+ + Nicotinamide adenine dinucleotide - reduced + C22:0 fatty acyl-coa = Coenzyme A + H2O H2O + Nicotinamide adenine dinucleotide + O2 O2 + Lignocericyl coenzyme A

Names: Beta oxidation of long chain fatty acid

Source identifiers: BiGG FAOXC240220x
MetaNetX MNXR99360
